Pathway figure: Changes in the urinary proteome before and after quadrivalent influenza vaccine and COVID-19 vaccination
Paper: Changes in the urinary proteome before and after quadrivalent influenza vaccine and COVID-19 vaccination. Xuanzhen Pan, et al. Front Immunol. 2022;13:946791. PMC9585259, F2
Text mining of the figure suggests these Homo sapiens genes: SON, ALDOA, CLU, KIN, CFD, ORM2, EGF, AHSG, RHOA, ITIH4, CLEC3B, CAPN1, APOA1, GPC1, GNB1, APOA4, CDC42, GSN, APOE, ACTN4, C3, UBC, ITGAM, CST3, GAS1, VWF

Caption: Differences in the immune response of each volunteer after QIV vaccination. (A) Total immune-related BP (p-value< 0.05) of everyone by DAVID. The differential proteins(fold change > 2 or< 0.5, p-value<0.05) were obtained by self-contrasted method individually (comparison including: T1-T0, T2-T0, T3-T0, T4-T0, T5-T0; T1-T0, T2-T1, T3-T2, T4-T3, T5-T4). (B) Significantly changed proteins (fold change > 2 or< 0.5, p-value<0.05) in T1 compared T0 was enriched by omicsbean, and their up/down-regulate and PPI were different. Network nodes and edges represent proteins and protein–protein associations. Green/red solid lines represent inhibition/activation; gray dotted lines represent GO pathways. Color bar from red to green represents the fold change of protein level from increasing to decreasing. The significance of the pathways represented by −log(p value) (Fisher’s exact test) was shown by color scales with dark blue as most significant. (C) Venn diagram of the significantly changed proteins (fold change > 2 or< 0.5, p-value<0.05) obtained by the two comparison methods at all different time points for each vaccine recipients. The proteins and their fold change to obtain the overall immune system profile of each person by STRING and omicsbean. These pathway p-value were adjusted.
